MNXR108747: NADH:4-nitroquinoline-N-oxide oxidoreductase

Reaction: 2 NADH + 2 H(+) + 4-nitroquinoline N-oxide = 4-(hydroxyamino)quinoline N-oxide + 2 NAD(+) + H2O
Mass and charge balanced.
Compounds:
- NADH (MNXM10; chebi:57945), C21H27N7O14P2, charge -2, SMILES NC(=O)C1=CN([C@@H]2O[C@H](COP(=O)([O-])OP(=O)([O-])OC[C@H]3O[C@@H](N4C=NC5=C4N=CN=C5N)[C@H](O)[C@@H]3O)[C@@H](O)[C@H]2O)C=CC1
- H(+) (MNXM1; mnx:PROTON), H, charge 1, SMILES [H+]
- 4-nitroquinoline N-oxide (MNXM2490; chebi:16907), C9H6N2O3, charge 0, SMILES O=[N+]([O-])C1=C2C=CC=CC2=[N+]([O-])C=C1
- 4-(hydroxyamino)quinoline N-oxide (MNXM2486; chebi:28469), C9H8N2O2, charge 0, SMILES [O-][N+]1=C2C=CC=CC2=C(NO)C=C1
- NAD(+) (MNXM8; chebi:57540), C21H26N7O14P2, charge -1, SMILES NC(=O)C1=CC=C[N+]([C@@H]2O[C@H](COP(=O)([O-])OP(=O)([O-])OC[C@H]3O[C@@H](N4C=NC5=C4N=CN=C5N)[C@H](O)[C@@H]3O)[C@@H](O)[C@H]2O)=C1
- H2O (WATER; mnx:WATER), H2O, charge 0, SMILES [H]O[H]
EC numbers: 1.7.1.9 (nitroquinoline-N-oxide reductase)

The same reaction in each source database:
- KEGG R04228 (NADH:4-nitroquinoline-N-oxide oxidoreductase): 4-Nitroquinoline N-oxide + 2 NADH + 2 H+ <=> 4-Hydroxyaminoquinoline N-oxide + 2 NAD+ + H2O
- Rhea 22480: 4-(hydroxyamino)quinoline N-oxide + 2 NAD(+) + H2O = 4-nitroquinoline N-oxide + 2 NADH + 2 H(+)
- ModelSEED rxn02951 (NADH:4-nitroquinoline-N-oxide oxidoreductase; 4-(hydroxyamino)quinoline N-oxide:NADP+ oxidoreductase; 4-nitroquinoline 1-oxide reductase; 4NQO reductase; NAD(P)H2:4-nitroquinoline-N-oxide oxidoreductase; R04228; nitroquinoline-N-oxide reductase): 2 NADH + 2 H+ + 4-Nitroquinoline 1-oxide = H2O + 2 NAD + 4-Hydroxyaminoquinoline N-oxide
